Saquinavir
Rattus norvegicus, Comparative Toxicogenomics Database, MeSH D019258

Saquinavir results in decreased expression of protein:
- Notch4, Tjp1 (PMID 20722969)

Saquinavir results in decreased activity of protein:
- Pon1 (PMID 27378623)

Interactions in context:
- [Saquinavir co-treated with Nicotine co-treated with Ritonavir] results in decreased expression of NOTCH4 protein (PMID 20722969)
- [Saquinavir co-treated with Nicotine] results in decreased expression of NOTCH4 protein (PMID 20722969)
- Vitamin E inhibits the reaction [[Nicotine co-treated with Ritonavir co-treated with Saquinavir] results in decreased expression of NOTCH4 protein] (PMID 20722969)
- Vitamin E inhibits the reaction [[Nicotine co-treated with Saquinavir] results in decreased expression of NOTCH4 protein] (PMID 20722969)
- [Saquinavir co-treated with Nicotine co-treated with Ritonavir] results in decreased expression of TJP1 protein (PMID 20722969)
- [Saquinavir co-treated with Nicotine] results in decreased expression of TJP1 protein (PMID 20722969)
- Vitamin E inhibits the reaction [[Nicotine co-treated with Ritonavir co-treated with Saquinavir] results in decreased expression of TJP1 protein] (PMID 20722969)
- Vitamin E inhibits the reaction [[Nicotine co-treated with Saquinavir] results in decreased expression of TJP1 protein] (PMID 20722969)

Effects on cell and tissue processes:
- Saquinavir results in increased cholesterol biosynthetic process, in Plasma (PMID 27378623)
- Saquinavir results in increased response to oxidative stress, in Endothelial Cells (PMID 20722969)
- Vitamin E inhibits the reaction [Saquinavir results in increased response to oxidative stress], in Endothelial Cells (PMID 20722969)
- Saquinavir results in increased triglyceride biosynthetic process, in Plasma (PMID 27378623)
